MNXR171874: reaction in the MetaNetX namespace

Reaction: 2 fonsecin B + H(+) + O2 + NADPH = NADP(+) + bifonsecin B + 2 H2O
Mass and charge balanced.

The same reaction in each source database:
- Rhea 62784: 2 fonsecin B + NADPH + O2 + H(+) = bifonsecin B + NADP(+) + 2 H2O
